MNXR133449: dihydrofolate reductase

Reaction: 5,6,7,8-Tetrahydropteroylpentaglutamate (MNXM164330) + NADP(+) (MNXM5) = 7,8-Dihydropteroylpentaglutamate (MNXM166651) + NADPH (MNXM738702)
Not balanced or not checked.
EC numbers: 1.5.1.3 (dihydrofolate reductase)

The same reaction in each source database:
- SABIO-RK 7756: H+ + NADPH + 7,8-Dihydropteroylpentaglutamate = NADP+ + 5,6,7,8-Tetrahydropteroylpentaglutamate
